Summary of SP600125 enhances C-2-induced cell death in bladder cancer cells through resisting JNK- SQSTM1/p62- Nrf2 mediated anti-apoptotic pathway and switching autophagy to apoptosis
SP600125 enhances C-2-induced cell death by the switch from autophagy to apoptosis in bladder cancer cells. Haiyang Yu, et al. J Exp Clin Cancer Res. 2019;38:448. PMC6829950, Fig. 7

Possible Homo sapiens genes, matched automatically to the figure's text: KEAP1, ATG3, ATG5, ATG7
